cg0012 regulon
Corynebacterium glutamicum ATCC 13032, CoryneRegNet 7

Activated targets (9):
- cg1147: site ttaatatccaatatggaagaa, experimental, PMID 16194234
Operon starting at cg1151
  - ssiE (cg1151): site ttttcattcagggtgaatgct, experimental, PMID 16194234
  - ssiG (cg1153): experimental, PMID 16194234
  - ssiF (cg1152): experimental, PMID 16194234
Operon starting at cg1376
  - ssuB (cg1379): experimental, PMID 16194234
  - ssuA (cg1380): experimental, PMID 16194234
  - ssuD1 (cg1376): site cttatatccagcccgaaaata, experimental, PMID 16194234
  - ssuC (cg1377): experimental, PMID 16194234
- ssuD2 (cg1156): site gtttcacgctggttgaaacct, experimental, PMID 16194234
